Candidate Homo sapiens genes, from OCR of the figure and alias matching: LINC02702, CEBPZ, GEM, KIR3DL1, HBEGF, EGFR, RN7SL263P

Caption: Schematic illustration of the proposed signaling pathway underlying functional hyperemia deficits in EC-EGFR-KO mice. Whisker stimulation and subsequent neuronal activation, which increases perivascular K+ during neuronal repolarization, results in Kir2.1 channel activation in capillary ECs. Kir2.1 channel-initiated hyperpolarizing vasodilatory signal rapidly propagates upstream and dilates the precapillary arteriole, increasing downstream tissue perfusion. This local increase in blood flow in neuronally active regions of the brain is termed functional hyperemia, which is detected using laser Doppler flowmetry in this study. Genetic deletion of EGFR disrupts functional hyperemia in response to whisker stimulation by causing Kir2.1 channel dysfunction, which is likely attributed to lowering the level of PIP2, an essential co-factor of Kir2.1 channels
Paper: Epidermal Growth Factor Receptors in Vascular Endothelial Cells Contribute to Functional Hyperemia in the Brain. Hannah R. Ferris, et al. Int J Mol Sci. 2023 Nov;24(22). PMC10671586, F5
Pathway figure: The proposed signaling pathway underlying functional hyperemia deficits in EC-EGFR-KO mice
